Relations of Homo sapiens MIR1323 in Comparative Toxicogenomics Database, through Pathway Commons

MIR1323 is affected by Altertoxin II [PMID 28007639]; benzo[a]pyrene [PMID 27901495].